Pathway figure: Noncanonical pathway of p53 that regulates ferroptosis
Paper: Ferroptosis and the bidirectional regulatory factor p53. Ren Xu, et al. Cell Death Discov. 2023;9:197. PMC10310766, F3
Candidate Homo sapiens genes, from OCR of the figure and alias matching: SLC7A11, ALOX12, ACY1

Caption: Following redox stress, p53 enhances the activities of ALOX12 and ALOXE3 by downregulating SLC7A11. Then, ALOX12 and ALOXE3 are separately released and subsequently oxidize membrane PUFAs, to produce lipid peroxides and initiate ferroptosis. When lipid peroxidation damage is low and can be repaired, p53 targets IPLA2β, which eliminates acyl tails from lipids and releases oxidized fatty acids. The latter are further detoxified by antioxidants in the cytoplasm, and thus ferroptosis is inhibited. When the damage persists or is too severe, p53 induces ferroptosis and thereby eliminates damaged cells. The green arrow indicates the stimulatory effect and the red arrow indicates the inhibitory effect.
